SARS-CoV-2 and ACE2 receptor: molecular mechanisms
Organism: Homo sapiens. WikiPathways WP4883.
Classified as: viral infectious disease; angiotensin signaling pathway; COVID-19; severe acute respiratory syndrome

Literature curation of biological processes involved in the COVID-19 disease after SARS-Cov-2 infection and molecular mechanism and potential therapeutic target

For initial entry of severe acute respiratory syndrome coronavirus 2 (SARS-CoV-2) into cells, the large viral Spike (S) protein needs to be primed by host proteases. For SARS-CoV-2 that is the serine protease TMPRSS2. After binding to its functional receptor, angiotensin-converting enzyme 2 (ACE2), the virus undergoes endocytosis. After endocytosis of the viral complex, surface ACE2 is further down-regulated, resulting in unopposed angiotensin 2 accumulation. Local activation of the angiotensin pathway system may mediate lung injury responses to viral insults. 
ACE denotes angiotensin-converting enzyme and ARB angiotensin-receptor blocker.

Steps of the pathway (the order is not curated; it follows the arrows of the diagram):
1. Spike vaccine -| SARS-CoV-2
2. S2 catalyses S1
3. ACE2 surface receptor blocker -| SARS-CoV-2
4. TMPRSS2 inhibitor -| SARS-CoV-2
5. ARBs surface receptor blocker -| SARS-CoV-2
6. AGT => Angiotensin 1 (catalysed by REN; PMID 32125455)
7. Angiotensin 1 => Angiotensin 2 (catalysed by ACE; PMID 32125455)
8. Angiotensin 2 binds AT1R (AGTR1) (PMID 32125455)
9. AT1R (AGTR1) => Pro-atrophy; Pro-fibrosis; Pro-Inflammation; Pro-oxidant; Vasoconstriction (PMID 32125455)
10. Pro-atrophy; Pro-fibrosis; Pro-Inflammation; Pro-oxidant; Vasoconstriction => Tissue injury (PMID 32125455)
11. vesicle catalyses Entry for viral replication
12. SARS-CoV-2 -> SARS-CoV-2
13. SARS-CoV-2 binds ACE2 (PMID 32142651, 32125455)
14. ACE2 -> Accumulation of angiotensin (dashed line)
15. ACE2 drives transcription or translation of Soluble ACE2 (PMID 32125455, 32142651)
16. Angiotensin 1-7 binds MAS1 (dashed line; PMID 32125455)
17. MAS1 => Anti-atrophy; Anti-fibrosis; Anti-Inflammation; Anti-oxidant; Vasodilation (PMID 32125455)
18. Anti-atrophy; Anti-fibrosis; Anti-Inflammation; Anti-oxidant; Vasodilation => Tissue production (PMID 32125455)
19. Angiotensin 1-9 binds MAS1 (dashed line; PMID 32125455)

Also drawn, without a connecting line: TMPRSS2 (LOC124905021)

Gene products (7): REN, MAS1, ACE, AGT, AGTR1, LOC124905021, ACE2

Small molecules: Angiotensin 1-9, Angiotensin 2, Angiotensin 1, Angiotensin 1-7, ACE2 surface receptor blocker, TMPRSS2 inhibitor, ARBs surface receptor blocker

Diagram labels: Legend; Inhibitors; SARS-CoV-2 spike protein; SARS-CoV-2; Viral membrane; Inhibition; Downregulation; Host proteases for S protein priming; Activation of angiotensin pathway; Converting enzyme
Literature for components:
- TMPRSS2 (LOC124905021): PMID 32142651, 32125455
References:
- Muthiah Vaduganathan, M.D., M.P.H., Orly Vardeny, Pharm.D., Thomas Michel, M.D., Ph.D., John J.V. McMurray, M.D., Marc A. Pfeffer, M.D., Ph.D., and Scott D. Solomon, M.D. (2020) Renin–Angiotensin–Aldosterone System Inhibitors in Patients with Covid-19 DOI: 10.1056/NEJMsr2005760. PMID 32227760
- Zhang H et al. (2020) Angiotensin-converting enzyme 2 (ACE2) as a SARS-CoV-2 receptor: molecular mechanisms and potential therapeutic target. Intensive Care Med. PMID 32125455
- Hoffmann M et al. (2020) SARS-CoV-2 Cell Entry Depends on ACE2 and TMPRSS2 and Is Blocked by a Clinically Proven Protease Inhibitor. Cell. PMID 32142651